hsa-miR-6791-3p
Mus musculus, miRTarBase

Content: experimentally tested microRNA to target interactions; genes are those of the organism named

Weak evidence from HITS-CLIP聽, PMID 24038734 (3):
Cd59a, Serpine1, Slc38a5
